Organism: Homo sapiens
Source: HGNC, mainclass

Members (3):
1. CLCA1, CLCA2, CLCA4

Category: Chloride channel accessory